MNXR147302: cellobiose dehydrogenase (acceptor)

Reaction: D-cellobiono-1,5-lactone (MNXM2353) + H2O2 (MNXM732620) = Cellobiose (MNXM726891) + O2 (MNXM735438)
Not balanced or not checked.
EC numbers: 1.1.99.18 (cellobiose dehydrogenase (acceptor))

The same reaction in each source database:
- KEGG R06244: Cellobiose + Oxygen <=> G10590 + Hydrogen peroxide
